Regulation of UCP1 and Mitochondrial Metabolism in Brown Adipose Tissue by Reversible Succinylation.
Source: Biofactoid, through Pathway Commons. Organism: Homo sapiens.
Genes (2): SIRT5, UCP1
The pairs below are inferred automatically from reactions and complexes. Any citations are for those, not for the pair itself.

Binary relations derived from the pathway's reactions:
- SIRT5 changes the state of UCP1.